AK5 (Homo sapiens): relations recorded in HumanCyc
Pathway Commons derived these pairs by rule from the database's reactions. Any PMIDs belong to those reactions, and may not test the pair.

AK5 catalyses a step that follows the step catalysed by AACS [PMID 9434148, 10215863, 10843999, 12623130]; AARS1 [PMID 10215863]; AARS2 [PMID 10215863]; ACSBG1 [PMID 10215863]; ACSBG2 [PMID 9434148, 10215863, 16868315, 17762044]; ACSF3 [PMID 10215863, 21846720]; ACSL1 [PMID 1531127, 9434148, 10215863, 10548543, 15292367]; ACSL3 [PMID 1531127, 9434148, 10215863, 15292367]; ACSL6 [PMID 10215863, 15655248]; ACSM1 [PMID 10215863, 10434065, 11470804]; ACSM3 [PMID 10215863]; ACSM4 [PMID 10215863]; ACSM5 [PMID 10215863]; ACSM6 [PMID 10215863]; ACSS1 [PMID 7061426, 7150652, 8717435, 10215863, 16906315]; ACSS2 [PMID 7061426, 7150652, 8717435, 9434148, 10215863, 10843999 and 2 more]; ACSS3 [PMID 7061426, 7150652, 8717435, 10215863, 16906315]; ADPGK [PMID 10215863]; ADPRM [PMID 10215863]; ASNS [PMID 2564390, 2886907, 9434148, 10215863]; ASS1 [PMID 518841, 6766737, 10215863]; BPNT1 [PMID 9434148, 10215863, 10224133]; BPNT2 [PMID 10215863, 21549350]; CARS1 [PMID 10215863]; CARS2 [PMID 10215863].
AK5 catalyses a step that follows the step catalysed by CTU1 [PMID 10215863, 19151091]; CTU2 [PMID 10215863, 19151091]; DARS1 [PMID 10215863]; DARS2 [PMID 10215863]; EARS2 [PMID 10215863]; ENPP1 [PMID 1315502, 9434148, 10215863]; ENPP3 [PMID 10215863]; ENTPD1 [PMID 8529670, 8955160, 10215863]; ENTPD3 [PMID 10215863]; ENTPD8 [PMID 10215863]; EPRS1 [PMID 1556743, 1988429, 2227938, 3290852, 8188258, 10215863]; FARS2 [PMID 10215863]; FARSA [PMID 10215863]; FARSB [PMID 10215863]; FHIT [PMID 10215863]; GARS1 [PMID 10215863]; GPHN [PMID 10215863, 11095995]; HARS1 [PMID 10215863]; HARS2 [PMID 10215863]; IARS1 [PMID 10215863]; IARS2 [PMID 10215863]; KARS1 [PMID 10215863]; LARS1 [PMID 10215863]; LARS2 [PMID 10215863]; MARS1 [PMID 10215863].
AK5 catalyses a step that follows the step catalysed by MARS2 [PMID 10215863]; NADSYN1 [PMID 9434148, 10215863, 12547821]; NARS1 [PMID 10215863]; NARS2 [PMID 10215863]; NUDT5 [PMID 9434148, 10215863, 10567213, 10722730, 12717453]; NUDT9 [PMID 10215863]; PARS2 [PMID 10215863]; PPCS [PMID 9434148, 10215863, 11923312]; PRPS1 [PMID 8253776, 9434148, 10215863]; PRPS1L1 [PMID 10215863]; PRPS2 [PMID 8253776, 9434148, 10215863]; QARS1 [PMID 10215863]; RARS1 [PMID 10215863]; RARS2 [PMID 10215863]; SARS1 [PMID 10215863]; SARS2 [PMID 10215863]; SEPHS1 [PMID 6461656, 8811175, 9434148, 10215863]; SEPHS2 [PMID 10215863]; SLC27A2 [PMID 9434148, 10198260, 10215863, 11591435, 16357361, 16868315 and 3 more]; SLC27A4 [PMID 9, 2009, 9434148, 10215863, 10518211, 12856180 and 6 more]; SLC27A5 [PMID 9434148, 10215863, 16357361, 16868315, 17495600, 17901542]; TARS1 [PMID 10215863]; TARS2 [PMID 10215863]; TARS3 [PMID 10215863]; TKFC [PMID 4688871, 10215863].
AK5 catalyses a step that follows the step catalysed by TPK1 [PMID 10215863]; TRPM2 [PMID 10215863]; VARS1 [PMID 10215863]; VARS2 [PMID 10215863]; WARS1 [PMID 10215863]; WARS2 [PMID 10215863]; YARS1 [PMID 10215863]; YARS2 [PMID 10215863].
AK5 catalyses a step that precedes the step catalysed by ADPGK [PMID 10215863]; ATP5F1A [PMID 10215863, 12110673]; ATP5F1B [PMID 10215863, 12110673]; ATP5F1C [PMID 10215863, 12110673]; ATP5F1D [PMID 10215863, 12110673]; ATP5F1E [PMID 10215863, 12110673]; ATP5MC1 [PMID 10215863, 12110673]; ATP5MC2 [PMID 10215863, 12110673]; ATP5MC3 [PMID 10215863, 12110673]; ATP5ME [PMID 10215863, 12110673]; ATP5MF [PMID 10215863, 12110673]; ATP5MG [PMID 10215863, 12110673]; ATP5PB [PMID 10215863, 12110673]; ATP5PD [PMID 10215863, 12110673]; ATP5PF [PMID 10215863, 12110673]; ATP5PO [PMID 10215863, 12110673]; ATP6V0A1 [PMID 9572882, 9916796, 10215863, 10888887, 18157129, 18632794 and 1 more]; ATP6V0B [PMID 9572882, 9916796, 10215863, 10888887, 18157129, 18632794 and 1 more]; ATP6V0C [PMID 9572882, 9916796, 10215863, 10888887, 18157129, 18632794 and 1 more]; ATP6V0D1 [PMID 9572882, 9916796, 10215863, 10888887, 18157129, 18632794 and 1 more]; ATP6V0E1 [PMID 9572882, 9916796, 10215863, 10888887, 18157129, 18632794 and 1 more]; ATP6V1A [PMID 9572882, 9916796, 10215863, 10888887, 18157129, 18632794 and 1 more]; ATP6V1B2 [PMID 9572882, 9916796, 10215863, 10888887, 18157129, 18632794 and 1 more]; ATP6V1C1 [PMID 9572882, 9916796, 10215863, 10888887, 18157129, 18632794 and 1 more]; ATP6V1D [PMID 9572882, 9916796, 10215863, 10888887, 18157129, 18632794 and 1 more].
AK5 catalyses a step that precedes the step catalysed by ATP6V1E1 [PMID 9572882, 9916796, 10215863, 10888887, 18157129, 18632794 and 1 more]; ATP6V1F [PMID 9572882, 9916796, 10215863, 10888887, 18157129, 18632794 and 1 more]; ATP6V1G1 [PMID 9572882, 9916796, 10215863, 10888887, 18157129, 18632794 and 1 more]; ATP6V1H [PMID 9572882, 9916796, 10215863, 10888887, 18157129, 18632794 and 1 more]; ATPAF1 [PMID 10215863, 12110673]; ATPAF2 [PMID 10215863, 12110673]; MT-ATP6 [PMID 10215863, 12110673]; MT-ATP8 [PMID 10215863, 12110673]; PKLR [PMID 3126495, 9434148, 10215863]; PKM [PMID 1854723, 9434148, 10215863]; VPS9D1 [PMID 10215863, 12110673].